MNXR123803: RXN66-83.c

Reaction: UDP (MNXM1102128) + (S)-nicotinium N-alpha-D-glucosiduronate (MNXM19897) + H(+) (MNXM1) = UDP-alpha-D-glucuronate (MNXM1104890) + (S)-nicotine (MNXM727560)
Mass and charge balanced.
Compounds:
- UDP (MNXM1102128; chebi:58223), C9H11N2O12P2, charge -3, SMILES O=C1C=CN([C@@H]2O[C@H](COP(=O)([O-])OP(=O)([O-])[O-])[C@@H](O)[C@H]2O)C(=O)N1
- (S)-nicotinium N-alpha-D-glucosiduronate (MNXM19897; chebi:63860), C16H22N2O6, charge 0, SMILES CN1CCC[C@H]1C1=C[N+]([C@H]2O[C@H](C(=O)[O-])[C@@H](O)[C@H](O)[C@H]2O)=CC=C1
- H(+) (MNXM1; mnx:PROTON), H, charge 1, SMILES [H+]
- UDP-alpha-D-glucuronate (MNXM1104890; chebi:58052), C15H19N2O18P2, charge -3, SMILES O=C1C=CN([C@@H]2O[C@H](COP(=O)([O-])OP(=O)([O-])O[C@H]3O[C@H](C(=O)[O-])[C@@H](O)[C@H](O)[C@H]3O)[C@@H](O)[C@H]2O)C(=O)N1
- (S)-nicotine (MNXM727560; chebi:59806), C10H15N2, charge 1, SMILES C[NH+]1CCC[C@H]1C1=CN=CC=C1
EC numbers: 2.4.1.17 (glucuronosyltransferase)

The same reaction in each source database:
- MetaCyc RXN66-83: UDP-alpha-D-glucuronate + (S)-nicotine => nicotine-glucuronide + UDP
- ModelSEED rxn26998 (RXN66-83.c): H+ + UDPglucuronate + Nicotine = UDP + nicotine-glucuronide
